The ATP-binding Cassette (ABC) Superfamily (TC 3.A.1) (part 1 of 20)
============================================================

Transporter Classification Database family. Class 3: Primary Active Transporters; subclass 3.A: P-P-bond-hydrolysis-driven transporters. Superfamily: AAA-ATPase Superfamily. 1075 transport systems.

Subfamily 3.A.1.1: The Carbohydrate Uptake Transporter-1 (CUT1) Family

3.A.1.1.1  Maltooligosaccharide porter. The 3-D structure has been reported by Oldham et al. (2007).
Example: MalEFGK of E. coli MalE (receptor [R]) MalF (membrane [M]) MalG (membrane [M]) MalK (cytoplasmic [C]) [Proteobacteria]
Substrates: maltooligosaccharide, maltose
Proteins: malF (P02916) - Maltose/maltodextrin transport system permease protein MalF - Escherichia coli (strain K12); malE (P0AEX9) - Maltose/maltodextrin-binding periplasmic protein - Escherichia coli (strain K12) - 1 TMS - Periplasm; malG (P68183) - Maltose/maltodextrin transport system permease protein MalG - Escherichia coli (strain K12) - 6 TMS - Cell inner membrane / Multi-pass membrane protein; malK (P68187) - Maltose/maltodextrin import ATP-binding protein MalK - Escherichia coli (strain K12) - Cell inner membrane / Peripheral membrane protein
Structures: 1A7L, 1ANF, 1DMB, 1EZ9, 1EZO, 1EZP, 1FQA, 1FQB, 1FQC, 1FQD, 1HSJ, 1IUD, 1JVX, 1JVY, 1JW4, 1JW5, 1LAX, 1LLS, 1MDP, 1MDQ, 1MG1, 1MH3, 1MH4, 1MPB, 1MPC, 1MPD, 1N3W, 1N3X, 1NL5, 1NMU, 1OMP, 1PEB, 1R6Z, 1SVX, 1T0K, 1Y4C, 1YTV, 1ZIU, 1ZJL, 1ZKB, 1ZMG, 2D21, 2H25, 2KLF, 2NVU, 2OBG, 2OK2, 2R6G, 2V93, 2VGQ, 2ZXT, 3A3C, 3C4M, 3CSB, 3CSG, 3DM0, 3EHS, 3EHT, 3EHU, 3F5F, 3G7V, 3G7W, 3H3G, 3HPI, 3IO4, 3IO6, 3IOR, 3IOT, 3IOU, 3IOV, 3IOW, 3KJT, 3L2J, 3MBP, 4MBP, 3FH6, 1Q12, 1Q1B, 1Q1E, 2AWN, 2AWO, 3GD7, 3PUV, 3PUW, 3PUX, 3PUY, 3PUZ, 3PV0, 3RLF, 4JBW, 4KHZ, 4KI0, 2MV0, 2N44, 2N45, 3H4Z, 3HST, 3J9P, 3LBS, 3LC8, 3MP1, 3MP6, 3MP8, 3MQ9, 3N94, 3O3U, 3OSR, 3PGF, 3PY7, 3Q25, 3Q26, 3Q27, 3Q28, 3Q29, 3RUM, 3SER, 3SES, 3SET, 3SEU, 3SEV, 3SEW, 3SEX, 3SEY, 3VFJ, 3W15, 3WAI, 3WOA, 4B3N, 4BL8, 4BL9, 4BLA, 4BLB, 4BLD, 4DXB, 4DXC, 4EDQ, 4EGC, 4EXK, 4FE8, 4FEB, 4FEC, 4FED, 4GIZ, 4GLI, 4IFP, 4IKM, 4IRL, 4JBZ, 4JKM, 4KEG, 4KV3, 4KYC, 4KYD, 4KYE, 4N4X, 4NDZ, 4O2X, 4OGM, 4PE2, 4QSZ, 4R0Y, 4RWF, 4RWG, 4TSM, 4WJV, 4WMS, 4WMT, 4WMU, 4WMV, 4WMW, 4WMX, 4QVH, 4RG5, 4WVH, 4XAJ, 5C7R, 5DIS, 2XZ3, 3D4C, 3D4G, 3EF7, 3OAI, 3OB4, 4H1G, 4LOG, 4NUF, 4PQK, 4WRN, 4WTH, 4XA2, 4XHS, 4XR8, 4XZS, 4XZV, 5AQ9, 5AZ6, 5AZ7, 5AZ8, 5AZ9, 5AZA, 5B3W, 5B3X, 5B3Y, 5B3Z, 5BK1, 5BK2, 5CBN, 5CFV, 5DFM, 5E24, 5E7U, 5EDU, 5FIO, 5FSG, 5GRU, 5GS2, 5GXT, 5GXV, 5H7N, 5H7Q, 5HZV, 5HZW, 5I04, 5I69, 5IHJ, 5II5, 5IIC, 5IQZ, 5JQE, 5JST, 5M13, 5M14, 5M15, 5MM3, 5OSQ, 5T03, 5T05, 5T0A, 5TTD, 5VAW, 5WPZ, 5WQ6, 5Y2G, 5YEV, 5YGP, 5YGS, 5Z0R, 5Z0V, 5ZCA, 5ZNY, 5ZNZ, 5ZR0, 6AEO, 6APX, 6CXS, 6D65, 6D66, 6D67, 6DBI, 6DBJ, 6DBL, 6DBO, 6DBQ, 6DBR, 6DBT, 6DBU, 6DBV, 6DBW, 6DBX, 6DM8, 6EQZ, 6HD8, 6HD9, 6HDA, 6HDB, 6HDC, 6I4Y, 6K7D, 6K7E, 6K7F, 6KEA, 6KI0, 6LES, 6LF3, 6M4V, 6M4W, 6N84, 6NDJ, 6OB5, 6P6W, 6QUG, 6QYK, 6QYL, 6QYN, 6QYO, 6QZ7, 6SIV, 6SJA, 6SLM, 6SMV, 6SWR, 6TZC, 6V2E, 6VLS, 6WBH, 6WBJ, 6ZHO
PMIDs: 6088507, 8265357, 9278503, 16738553, 6283312, 6185687, 6088520, 9298646, 9600841, 2002054, 1420181, 9309217, 3000770, 16453726, 2170984, 1915262, 9214624, 9401026, 8636026, 10809785, 15919996, 9529892, 2820984, 2836810, 2233678, 8437518, 8437519, 6296778, 2674653, 2155217, 2250006, 2026607, 2007546, 9822819, 11709552, 16079137, 14527411
Pfam: PF01547, PF00528, PF00005, PF08402, TesT

3.A.1.1.2  The putative arabinogalactan oligomer porter, Gan OPQ (MalEFG) (MalK component not known)
Example: GanOPG of Bacillus subtilis YufK or GanO (R) (O07009) YufL or GanP (M) (O32261) YufM or GanQ (M) (O07011) [Bacteria]
Substrates: galactooligosaccharide
Proteins: ganS (O07009) - Galactooligosaccharide-binding protein - Bacillus subtilis (strain 168) - 2 TMS - Cell membrane / Lipid-anchor; ganP (O32261) - Galactooligosaccharides transport system permease protein GanP - Bacillus subtilis (strain 168) - 8 TMS - Cell membrane / Multi-pass membrane protein; ganQ (O07011) - Galactooligosaccharides transport system permease protein GanQ - Bacillus subtilis (strain 168) - 6 TMS - Cell membrane / Multi-pass membrane protein
PMIDs: 9384377, 11682178, 17056685
Pfam: PF00528, PF01547

3.A.1.1.3  Glycerol-phosphate porter. Transports both glycerol-3-P and glycerol-2-P (Yang et al. 2009). Proteobacteria
Example: UgpABCE of E. coli UgpB (R) UgpA (M) UgpE (M) UgpC (C)
Substrates: glycerol 1-phosphate
Proteins: ugpB (P0AG80) - sn-glycerol-3-phosphate-binding periplasmic protein UgpB - Escherichia coli (strain K12) - 1 TMS - Periplasm; ugpA (P10905) - sn-glycerol-3-phosphate transport system permease protein UgpA - Escherichia coli (strain K12) - 6 TMS - Cell inner membrane / Multi-pass membrane protein; ugpE (P10906) - sn-glycerol-3-phosphate transport system permease protein UgpE - Escherichia coli (strain K12) - 7 TMS - Cell inner membrane / Multi-pass membrane protein; ugpC (P10907) - sn-glycerol-3-phosphate import ATP-binding protein UgpC - Escherichia coli (strain K12) - Cell inner membrane / Peripheral membrane protein
Structures: 4AQ4, 6X84
PMIDs: 3062310, 8041620, 9278503, 16738553, 15919996, 363686, 7042685, 2842304, 1987150, 8407831, 8282692, 7836304, 9711545
Pfam: PF01547, PF00528, PF00005, PF08402

3.A.1.1.4  Lactose porterProteobacteriaLacEFGK of Agrobacterium radiobacter LacE (R) LacF (M) LacG (M) LacK (C)
Substrates: alpha-lactose
Proteins: lacE (P29822) - Lactose-binding protein - Agrobacterium radiobacter - 1 TMS - Periplasm; lacF (P29823) - Lactose transport system permease protein LacF - Agrobacterium radiobacter - 6 TMS - Cell inner membrane / Multi-pass membrane protein; lacG (P29824) - Lactose transport system permease protein LacG - Agrobacterium radiobacter - 6 TMS - Cell inner membrane / Multi-pass membrane protein; lacK (Q01937) - Lactose transport ATP-binding protein LacK - Agrobacterium radiobacter - Cell inner membrane / Peripheral membrane protein
PMIDs: 1630315, 2318800
Pfam: PF01547, PF00528, PF00005, PF03459

3.A.1.1.5  Hexitol (glucitol; mannitol) porterProteobacteriaSmoEFGK of Rhodobacter sphaeroides SmoE (R) SmoF (M) SmoG (M) SmoK (C)
Substrates: hexitol
Proteins: O30831 - SmoE - Cereibacter sphaeroides; O30832 - SmoF - Cereibacter sphaeroides; O30833 - SmoG - Cereibacter sphaeroides; smoK (P54933) - ATP-binding transport protein SmoK - Cereibacter sphaeroides (Rhodobacter sphaeroides)
PMIDs: 9335280
Pfam: PF01547, PF00528, PF00005, PF03459

3.A.1.1.6  Cyclodextrin porterProteobacteriaCymDEFG of Klebsiella oxytoca CymE (R) CymF (M) CymG (M) CymD (C)
Substrates: cyclodextrin
Proteins: Q48394 - CymD - Klebsiella oxytoca - Membrane / Multi-pass membrane protein; Q48395 - CymE - Klebsiella oxytoca - 1 TMS - Membrane / Multi-pass membrane protein; Q48396 - CymF - Klebsiella oxytoca - 8 TMS - Membrane / Multi-pass membrane protein; Q48397 - CymG - Klebsiella oxytoca - 6 TMS - Membrane / Multi-pass membrane protein
PMIDs: 8594196
Pfam: PF01547, PF00528, PF00005, PF03459

3.A.1.1.7  Maltose/trehalose porterEuryarchaeotaMalEFGK of Thermococcus litoralis MalE (R) MalF (M) MalG (M) MalK (C) (not sequenced)
Substrates: alpha,alpha-trehalose, maltose
Proteins: O51923 - MalE aka PF1739 - Thermococcus litoralis, and OS Pyrococcus furiosus - 1 TMS - Membrane / Multi-pass membrane protein; malF (O51924) - Trehalose/maltose transport system permease protein MalF - Thermococcus litoralis (strain ATCC 51850 / DSM 5473 / JCM 8560 / NS-C) - 8 TMS - Membrane / Multi-pass membrane protein; O51925 - MalG aka PF1741 - Thermococcus litoralis, and OS Pyrococcus furiosus - 6 TMS - Membrane / Multi-pass membrane protein
Structures: 1EU8
PMIDs: 11115105, 9457875
Pfam: PF01547, PF00528

3.A.1.1.8  Sucrose/maltose/trehalose porter (sucrose-inducible)ProteobacteriaAglEFGK of Sinorhizobium meliloti AglE (R) AglF (M) AglG (M) AglK (C)
Substrates: alpha,alpha-trehalose, maltose, sucrose
Proteins: aglE (Q9Z3R5) - Alpha-glucosides-binding periplasmic protein AglE - Rhizobium meliloti (strain 1021) (Ensifer meliloti) (Sinorhizobium meliloti) - 1 TMS - Periplasm; aglF (Q9Z3R6) - Alpha-glucoside transport system permease protein AglF - Rhizobium meliloti (strain 1021) (Ensifer meliloti) (Sinorhizobium meliloti) - 7 TMS - Cell inner membrane / Multi-pass membrane protein; aglG (Q9Z3R7) - Alpha-glucoside transport system permease protein AglG - Rhizobium meliloti (strain 1021) (Ensifer meliloti) (Sinorhizobium meliloti) - 7 TMS - Cell inner membrane / Multi-pass membrane protein; aglK (Q9Z3R9) - Alpha-glucoside transport ATP-binding protein AglK - Rhizobium meliloti (strain 1021) (Ensifer meliloti) (Sinorhizobium meliloti) - Cell inner membrane / Peripheral membrane protein
PMIDs: 10400573, 11481430
Pfam: PF01547, PF00528, PF00005, PF03459

3.A.1.1.9  The oligosaccharide (glucuronate-linked to a xylo-oligosaccharide) ABC uptake porter, GuoEFGK in AguEFGK. GuoE binds with high affinity a four sugar aldotetrouronic acid [2-O-α-(4-O-methyl-α-D-glucuronosyl)-xylotriose] (Shulami et al., 1999; S.Shulami, personal communication)
Example: GuoEFGK of Geobacillus stearothermophilus AguE or GuoE (R) (C9RT46) AguF or GuoF (M) (Q09LY7) AguG or GuoG (M) (Q09LY6) AguK or GuoK (C) (not identified) [Bacteria]
Substrates: oligosaccharide
Proteins: C9RT46 - Extracellular solute-binding protein family 1 - Geobacillus sp. (strain Y412MC61) - 1 TMS; Q09LY7 - Sugar abc transport system permease component - Bacillus stearothermophilus - 8 TMS - Membrane / Multi-pass membrane protein; Q09LY6 - Sugar abc transport system permease component - Bacillus stearothermophilus - 6 TMS
PMIDs: 8031084, 10368143, 11322943, 11358519, 17142383
Pfam: PF01547, PF00528

3.A.1.1.10  Alginate (MW 27,000 Da) (and Alginate oligosaccharides) uptake porter. Sphingomonas species A1 is a 'pit-forming' bacterium that directly incorporates alginate into its cytoplasm through a pit-dependent transport system, termed a 'superchannel' (Murata et al., 2008). The pit is a novel organ acquired through the fluidity and reconstitution of cell surface molecules, and through cooperation with the transport machinery in the cells. It confers upon bacterial cells a more efficient way to secure and assimilate macromolecules (Murata et al., 2008).
Example: AlgSM1M2Q1Q2 of Sphingomonas sp.A1 AlgS (C) AlgM1 (M) AlgM2 (M) AlgQ1 (R) AlgQ2 (R) [Proteobacteria]
Substrates: alginic acid
Proteins: Q9KWT6 - AlgQ1 - Sphingomonas sp - 1 TMS - Membrane / Multi-pass membrane protein; Q9KWT7 - AlgM2 - Sphingomonas sp - 6 TMS - Membrane / Multi-pass membrane protein; Q9KWT8 - AlgM1 - Sphingomonas sp - 6 TMS - Membrane / Multi-pass membrane protein; Q9KWT9 - AlgS - Sphingomonas sp - Cell inner membrane / Peripheral membrane protein
Structures: 1Y3N, 1Y3P, 1Y3Q, 3A09, 3VLU, 3VLV, 3VLW, 4TQU, 4TQV, 4XIG, 4XTC
PMIDs: 10869078, 15794643
Pfam: PF00005, PF03459, PF00528, PF01547

3.A.1.1.11  Saturated and unsaturated oligogalacturonide transporter, TogMNAB (transports di- to tetrasaccharide pectin degradation products which consist of D-galacuronate, sometimes with 4-deoxy-L-threo-5-hexosulose uronate at the reducing end of the oligosaccharide)ProteobacteriaOligogalacturonide transporter TogMNAB of Erwinia chrysanthemi TogM (M) TogN (M) TogA (C) TogB (R)
Substrates: oligogalacturonide
Proteins: Q93KB7 - TogB - Erwinia chrysanthemi - Membrane / Multi-pass membrane protein; Q93KB8 - TogA - Erwinia chrysanthemi - Membrane / Multi-pass membrane protein; Q93KB9 - TogN - Erwinia chrysanthemi - 7 TMS - Membrane / Multi-pass membrane protein; Q93KC0 - TogM - Erwinia chrysanthemi - 6 TMS - Membrane / Multi-pass membrane protein
PMIDs: 11555291
Pfam: PF00528, PF00005, PF08402, PF01547

3.A.1.1.12  Palatinose (isomaltulose; 6-O-α-D-glucopyranosyl-D-fructose) uptake porterProteobacteriaPalEFGK of Erwinia rhapontici PalE (R) PalF (M) PalG (M) PalK (C)
Substrates: 6-O-alpha-D-glucopyranosyl-D-fructofuranose
Proteins: Q9AI63 - PalK - Erwinia rhapontici; Q9AI66 - PalG - Erwinia rhapontici; Q9AI67 - PalF - Erwinia rhapontici; Q9AI68 - PalE - Erwinia rhapontici
PMIDs: 11274100
Pfam: PF01547, PF00528, PF00005, PF08402

3.A.1.1.13  Glucose, mannose, galactose porterCrenarchaeotaGlcSTUV of Sulfolobus solfataricus GlcS (R) GlcT (M) GlcU (M) GlcV (C)
Substrates: glucose, galactose, mannose
Proteins: glcV (Q97UY8) - Glucose import ATP-binding protein GlcV - Saccharolobus solfataricus (strain ATCC 35092 / DSM 1617 / JCM 11322 / P2) (Sulfolobus solfataricus) - 1 TMS - Membrane / Multi-pass membrane protein; glcU (Q97UY9) - Glucose import system permease protein GlcU - Saccharolobus solfataricus (strain ATCC 35092 / DSM 1617 / JCM 11322 / P2) (Sulfolobus solfataricus) - 7 TMS - Membrane / Multi-pass membrane protein; glcT (Q97UZ0) - Glucose import system permease protein GlcT - Saccharolobus solfataricus (strain ATCC 35092 / DSM 1617 / JCM 11322 / P2) (Sulfolobus solfataricus) - 6 TMS - Membrane / Multi-pass membrane protein; glcS (Q97UZ1) - Glucose-binding protein GlcS - Saccharolobus solfataricus (strain ATCC 35092 / DSM 1617 / JCM 11322 / P2) (Sulfolobus solfataricus) - 2 TMS - Membrane / Multi-pass membrane protein
Structures: 1OXS, 1OXT, 1OXU, 1OXV, 1OXX
PMIDs: 11427726, 12823973, 14607117
Pfam: PF01547, PF00528, PF00005, PF08402

3.A.1.1.14  Arabinose, fructose, xylose porterCrenarchaeotaAraSTUV of Sulfolobus solfataricus AraS (R) AraT (M) AraU (M) AraV (C)
Substrates: xylose, arabinose, fructose
Proteins: Q97UF2 - AraV - Saccharolobus solfataricus; Q97UF3 - AraU - Saccharolobus solfataricus; Q97UF4 - AraT - Saccharolobus solfataricus; Q97UF5 - AraS - Sulfolobus solfataricus - 3 TMS - Membrane / Multi-pass membrane protein
PMIDs: 11427726
Pfam: PF00528, PF00005

3.A.1.1.15  Trehalose porterCrenarchaeotaTreSTUV of Sulfolobus solfataricus TreS (R) TreT (M) TreU (M) TreV (C)
Substrates: alpha,alpha-trehalose
Proteins: Q97ZC0 - TreV - Sulfolobus solfataricus - Membrane / Multi-pass membrane protein; Q97ZC1 - TreU - Sulfolobus solfataricus - 7 TMS - Membrane / Multi-pass membrane protein; Q97ZC2 - TreT - Sulfolobus solfataricus - 6 TMS - Membrane / Multi-pass membrane protein; Q97ZC3 - TreS - Sulfolobus solfataricus - 1 TMS - Membrane / Multi-pass membrane protein
PMIDs: 11427726
Pfam: PF01547, PF00528, PF00005

3.A.1.1.16  Maltooligosaccharide porter (Maltose is not a substrate, but maltotriose is.)EuryarchaeotaPF1933, 1936, 1937, 1938 of Pyrococcus furiosus PF1938 (R) PF1937 (M) PF1936 (M) PF1933 (C)
Substrates: maltooligosaccharide
Proteins: malE (P58300) - Maltotriose-binding protein - Pyrococcus furiosus (strain ATCC 43587 / DSM 3638 / JCM 8422 / Vc1) - 1 TMS - Membrane / Peripheral membrane protein; Q8TZP9 - MalF - Pyrococcus furiosus; Q8TZQ0 - MalG - Pyrococcus furiosus - 7 TMS; Q8TZQ3 - MalK aka PF1933 - Pyrococcus furiosus
Structures: 1ELJ
PMIDs: 11162100
Pfam: PF01547, PF00528, PF00005, PF03459

3.A.1.1.17  Trehalose/maltose/sucrose porter (trehalose inducible)ProteobacteriaThuEFGK of Sinorhizobium meliloti ThuE (R) ThuF (M) ThuG (M) ThuK (C)
Substrates: alpha,alpha-trehalose, maltose, sucrose
Proteins: Q9R9Q4 - ThuK aka RB0314 aka SMB20328 - Rhizobium meliloti (Sinorhizobium meliloti) - 1 TMS - Membrane / Multi-pass membrane protein; Q9R9Q5 - ThuG aka RB0313 aka SMB20327 - Rhizobium meliloti (Sinorhizobium meliloti) - 6 TMS - Membrane / Multi-pass membrane protein; Q9R9Q6 - ThuF aka RB0312 aka SMB20326 - Rhizobium meliloti (Sinorhizobium meliloti) - 8 TMS - Membrane / Multi-pass membrane protein; V7S97_RS30920 (Q9R9Q7) - ThuE aka RB0311 aka SMB20325 - Rhizobium meliloti (Sinorhizobium meliloti) - 1 TMS - Membrane / Multi-pass membrane protein
PMIDs: 12003938, 16042015, 11481431
Pfam: PF01547, PF00528, PF00005, PF08402

3.A.1.1.18  N-Acetylglucosamine/N,N'-diacetyl chitobiose porter (NgcK (C) not identified)ActinobacteriaNgcEFG of Streptomyces olivaceoviridis NgcE (R) NgcF (M) NgcG (M)
Substrates: N-acetyl-beta-D-glucosaminyl-(1->4)-N-acetyl-aldehydo-D-glucosamine, N-acetyl-beta-D-glucosamine
Proteins: Q8RJU8 - NgcG - Streptomyces olivaceoviridis (Streptomyces corchorusii) - 6 TMS - Membrane / Multi-pass membrane protein; Q8RJU9 - NgcF - Streptomyces olivaceoviridis (Streptomyces corchorusii) - 6 TMS - Membrane / Multi-pass membrane protein; Q8RJV0 - NgcE - Streptomyces olivaceoviridis (Streptomyces corchorusii) - 1 TMS - Membrane / Multi-pass membrane protein
PMIDs: 12111550
Pfam: PF01547, PF00528

3.A.1.1.19  Platinose (isomaltulose) (6-O-α-D-glucopyranosyl-D-fructofuranose) porterProteobacteriaPalEFGK of Agrobacterium tumefaciens PalE (R) PalF (M) PalG (M) PalK (C)
Substrates: 6-O-alpha-D-glucopyranosyl-D-fructofuranose
Proteins: Q8L122 - PalK - Agrobacterium tumefaciens - Membrane / Multi-pass membrane protein; Q8L124 - PalG - Agrobacterium tumefaciens - 4 TMS - Membrane / Multi-pass membrane protein; Q8L125 - PalF - Agrobacterium tumefaciens - 6 TMS - Membrane / Multi-pass membrane protein; Q8L126 - PalE - Agrobacterium tumefaciens - 1 TMS - Cell inner membrane / Multi-pass membrane protein
PMIDs: 11922105, 11572480, 12644509
Pfam: PF01547, PF00528, PF00005, PF08402

3.A.1.1.20  The fructooligosaccharide porter, MsmEFGK (Barrangou et al., 2003) BacteriaMsmEFGK of Lactobacillus acidophilus MsmE (R) AAO21856 MsmF (M) AAO21857 MsmG (M) AAO21858 MsmK (C) AAO21860
Proteins: Q7WWQ6 - ATP-binding protein MsmK aka ABC transporter nucleotide binding protein - Lactobacillus acidophilus - Membrane / Multi-pass membrane protein; Q7WWQ8 - Transmembrane permease MsmG - Lactobacillus acidophilus - 6 TMS - Membrane / Multi-pass membrane protein; Q7WWQ9 - Transmembrane permease MsmF - Lactobacillus acidophilus - 6 TMS - Membrane / Multi-pass membrane protein; Q7WWR0 - Substrate-binding protein MsmE - Lactobacillus acidophilus - 1 TMS - Cell membrane / Multi-pass membrane protein
PMIDs: 12847288, 15671160
Pfam: PF01547, PF00528, PF00005, PF08402

3.A.1.1.21  The xylobiose porter; BxlEFG(K) (Tsujibo et al., 2004)BacteriaBxlEFGK of Streptomyces thermoviolaceus BxlE (R) CAB88161 BxlF (M) CAB88162 BxlG (M) CAB88163 BxlK (C) Unknown
Substrates: xylobiose
Proteins: Q9L026 - BxlF - Streptomyces coelicolor - 6 TMS - Membrane / Multi-pass membrane protein; Q9L027 - BxlE - Streptomyces coelicolor - 1 TMS
PMIDs: 12000953
Pfam: PF01547, PF00528

3.A.1.1.22  The maltose, maltotriose, mannotetraose (MalE1)/maltose, maltotriose, trehalose (MalE2) porter (Nanavati et al., 2005). For MalG1 (823aas) and MalG2 (833aas), the C-terminal transmembrane domain with 6 putative TMSs is preceded by a single N-terminal TMS and a large (600 residue) hydrophilic region showing sequence similarity to MLP1 and 2 (9.A.14; e-12 & e-7) as well as other proteins.
Example: MalE1E2FGK of Thermotoga maritima MalE1 (R) (binds maltose, maltotriose and mannotetraose) (AAD36279) MalE2 (R) (binds maltose, maltotriose and trehalose) (AAD36901) MalF1 (M) (AAD36278) MalG1 (M) (AAD36277) [MalG2 (M) (AAD36899] MalK (C) (AAD36351) [Thermotogae]
Substrates: alpha,alpha-trehalose, maltose, alpha-maltotriose, maltotetraose
Proteins: Q9S5Y1 - MalE2; aka Maltose ABC transporter, periplasmic maltose-binding protein - Thermotoga maritima; Q9X0S9 - MalG1; aka Maltose ABC transporter, permease protein - Thermotoga maritima - 7 TMS - Membrane / Multi-pass membrane protein; Q9X0T0 - MalF1; aka Maltose ABC transporter, permease protein - Thermotoga maritima - 8 TMS - Membrane / Multi-pass membrane protein; Q9X0T1 - MalE1; aka Maltose ABC transporter, periplasmic maltose-binding protein - Thermotoga maritima - 1 TMS - Mitochondrion inner membrane / Single-pass type II membrane protein / Intermembrane side; Q9X103 - MalK; aka Sugar ABC transporter, ATP-binding protein - Thermotoga maritima - Membrane / Multi-pass membrane protein; Q9X2F5 - MalG2; aka Maltose ABC transporter, permease protein - Thermotoga maritima - 7 TMS - Membrane / Multi-pass membrane protein
Structures: 2GHA, 2GHB, 2FNC, 6DTS, 6DTT, 6DTU
PMIDs: 10360571
Pfam: PF01547, PF00528, PF00005, PF03459

3.A.1.1.23  The cellobiose/cellotriose (and possibly higher cellooligonucleosides), CebEFGMsiK [MsiK functions to energize several ABC transporters including those for maltose/maltotriose and trehalose] (Schlösser et al., 1997, Schlösser et al., 1999)
Example: CebEFGMsiK of Streptomyces reticuli CebE (R) (CAB46342) CebF (M) (CAB46343) CebG (M) (CAB46344) MsiK (CAA70125) [Bacteria]
Substrates: cellobiose
Proteins: P96483 - MsiK protein - Streptomyces reticuli - Membrane / Multi-pass membrane protein; Q9X9R5 - CBP protein aka CebG - Streptomyces reticuli; Q9X9R6 - CBP protein aka CebF - Streptomyces reticuli - 6 TMS - Membrane / Multi-pass membrane protein; Q9X9R7 - CBP protein aka CebE - Streptomyces reticuli - 1 TMS - Membrane / Multi-pass membrane protein
PMIDs: 10347054, 9068663
Pfam: PF01547, PF00528, PF00005, PF03459

3.A.1.1.24  The glucose/mannose porter TTC0326-8 plus MalK1 (ABC protein, shared with 3.A.1.1.25) (Chevance et al., 2006).Bacteria
Example: TTC0326-8 MalK1 of Thermus thermophilus TTC0326 (M) - Q72KX4 TTC0327 (M) - Q72KX3 TTC0328 (R) - Q72KX2 MalK1 or TTC0211 (C) - Q72L52
Substrates: glucose, mannose
Proteins: Q72KX2 - Glucose-binding protein aka TT_C0328 - Thermus thermophilus - 1 TMS - Membrane / Multi-pass membrane protein; Q72KX3 - Glucose transport system permease protein aka TT_C0327 - Thermus thermophilus - 8 TMS - Membrane / Multi-pass membrane protein; Q72KX4 - Sugar transport system permease protein aka TT_C0326 - Thermus thermophilus - 6 TMS - Membrane / Multi-pass membrane protein; Q72L52 - Sugar-binding transport ATP-binding protein aka MalK1 aka TT_C0211 - Thermus thermophilus - 1 TMS - Cell inner membrane / Single-pass membrane protein
Structures: 2B3B, 2B3F
PMIDs: 15064768
Pfam: PF00005, PF03459, PF00528, PF01547

3.A.1.1.25  The trehalose/maltose/sucrose/palatinose porter (TTC1627-9) plus MalK1 (ABC protein, shared with 3.A.1.1.24) (Chevance et al., 2006).BacteriaTTC1627-9 + MalK1 of Thermus thermophilus TTC1627 (R) (Q72H68) TTC1628 (M) (Q72H67) TTC1629 (M) (Q72H66) MalK1 (TTC0211) (C) (Q72L52)
Substrates: alpha,alpha-trehalose, maltose, sucrose, 6-O-alpha-D-glucopyranosyl-D-fructofuranose
Proteins: Q72H66 - Maltose transport system permease protein malG aka TT_C1629 - Thermus thermophilus - 6 TMS - Membrane / Multi-pass membrane protein; Q72H67 - Maltose transport system permease protein malF aka TT_C1628 - Thermus thermophilus - 6 TMS - Membrane / Multi-pass membrane protein; Q72H68 - Trehalose/maltose-binding protein aka TT_C1627 - Thermus thermophilus - 1 TMS - Membrane / Multi-pass membrane protein; Q72L52 - Sugar-binding transport ATP-binding protein aka MalK1 aka TT_C0211 - Thermus thermophilus - 1 TMS - Cell inner membrane / Single-pass membrane protein
PMIDs: 15064768
Pfam: PF00005, PF03459, PF01547, PF00528

3.A.1.1.26  The maltose porter, MdxEFG and MsmXBacteriaThe maltose porter of Bacillus subtilis, MalEFG/MsmX. MalE (R) - O06989 MalF (M) - O06990 MalG (M) - O06991 MsmX (C) - P94360
Substrates: maltose
Proteins: mdxE (O06989) - Maltodextrin-binding protein MdxE - Bacillus subtilis (strain 168) - 1 TMS - Cell membrane / Lipid-anchor; mdxF (O06990) - Maltodextrin transport system permease protein MdxF - Bacillus subtilis (strain 168) - 8 TMS - Cell membrane / Multi-pass membrane protein; mdxG (O06991) - Maltodextrin transport system permease protein MdxG - Bacillus subtilis (strain 168) - 6 TMS - Cell membrane / Multi-pass membrane protein; msmX (P94360) - Oligosaccharides import ATP-binding protein MsmX - Bacillus subtilis (strain 168) - Cell membrane / Peripheral membrane protein
PMIDs: 9384377, 16707683, 8969509
Pfam: PF00528, PF01547, PF00005, PF03459

3.A.1.1.27  Maltose/Maltotriose/maltodextrin (up to 7 glucose units) transporters MalXFGK (MsmK (3.A.1.1.28) can probably substitute for MalK; Webb et al., 2008).
Example: MalXFGK of Streptococcus mutans: MalX (R) (Q8DT28) MalF (M) (Q8DT27) MalG (M) (Q8DT26) MalK (C) (Q8DT25) [Bacteria]
Substrates: alpha,alpha-trehalose, maltose, alpha-maltotriose, maltotetraose
Proteins: I6L88_RS01890 (Q8DT25) - MalK - Streptococcus mutans - Membrane / Multi-pass membrane protein; Q8DT26 - MalG - Streptococcus mutans - 6 TMS - Membrane / Multi-pass membrane protein; I6L88_RS01900 (Q8DT27) - MalF - Streptococcus mutans - 8 TMS - Membrane / Multi-pass membrane protein; Q8DT28 - MalX - Streptococcus mutans - 1 TMS - Membrane / Multi-pass membrane protein
PMIDs: 12397186
Pfam: PF00005, PF08402, PF00528

3.A.1.1.28  The raffinose/stachyose transporter, MsmEFGK (MalK (3.A.1.1.27) can probably substitute for MsmK; Webb et al., 2008).
Example: MsmEFGK of Streptococcus mutans: MsmE (R) (Q00749) MsmF (M) (Q00750) MsmG (M) (Q00751) MsmK (C) (Q00752) [Bacteria]
Substrates: raffinose, stachyose
Proteins: msmE (Q00749) - Multiple sugar-binding protein - Streptococcus mutans serotype c (strain ATCC 700610 / UA159) - 1 TMS - Cell membrane / Lipid-anchor; msmF (Q00750) - Multiple sugar-binding transport system permease protein MsmF - Streptococcus mutans serotype c (strain ATCC 700610 / UA159) - 6 TMS - Cell membrane / Multi-pass membrane protein; msmG (Q00751) - Multiple sugar-binding transport system permease protein MsmG - Streptococcus mutans serotype c (strain ATCC 700610 / UA159) - 6 TMS - Cell membrane / Multi-pass membrane protein; msmK (Q00752) - Multiple sugar-binding transport ATP-binding protein MsmK - Streptococcus mutans serotype c (strain ATCC 700610 / UA159) - Cell membrane / Peripheral membrane protein
PMIDs: 1537846, 12397186
Pfam: PF01547, PF00528, PF00005, PF03459

3.A.1.1.29  Aldouronate transporter, LplA,B,C (Chow et al., 2007)BacteriaLplABC of Paenibacillus sp. JDR-2: LplA (R)(A9QDR6) LplB (M)(A9QDR7) YtcP (M)(A9QDR8) LplC - not identified
Proteins: A9QDR6 - LplA aka UgpB - Paenibacillus sp. JDR-2 - 1 TMS; A9QDR7 - LplB - Paenibacillus sp. JDR-2 - 6 TMS - Membrane / Multi-pass membrane protein; A9QDR8 - YtcP aka UgpE - Paenibacillus sp. JDR-2 - 6 TMS - Membrane / Multi-pass membrane protein
PMIDs: 17921311
Pfam: PF00528

3.A.1.1.30  Glucose porter, GtsABCD (Del Castillo et al., 2008)BacteriaThe glucose porter of Pseudomonas putida, GtsABCD: GtsA (R) (Q88P38) GtsB (M) (Q88P37) GtsC (M) (Q88P36) GtsD (C) (Q88P35)
Substrates: glucose
Proteins: Q88P38 - GtsA (GLcE) - Pseudomonas putida (strain KT2440) - Cell membrane / Multi-pass membrane protein; Q88P37 - GtsB (GLcF) - Pseudomonas putida (strain KT2440) - 6 TMS - Membrane / Multi-pass membrane protein; Q88P36 - GtsC (GLcG) - Pseudomonas putida (strain KT2440) - 6 TMS - Membrane / Multi-pass membrane protein; Q88P35 - GtsD (GLcK) - Pseudomonas putida (strain KT2440) - Membrane / Multi-pass membrane protein
PMIDs: 12534463
Pfam: PF01547, PF00528, PF00005, PF08402

3.A.1.1.31  Glucose uptake porter, GlcABCD (Basa et al., 2007)ProteobacteriaGlcABCD of Pseudomonas putida (most like 3.A.1.1.24) GlcE (R) (Q88P38) GlcF (M) (Q88P37) GlcG (M) (Q88P36) GlcK (C) (Q88P35)
Proteins: lpqY (Q7D8J9) - Trehalose-binding lipoprotein LpqY - Mycobacterium tuberculosis (strain CDC 1551 / Oshkosh); sugA (O50452) - Trehalose transport system permease protein SugA - Mycobacterium tuberculosis (strain CDC 1551 / Oshkosh); sugB (O50453) - Trehalose transport system permease protein SugB - Mycobacterium tuberculosis (strain CDC 1551 / Oshkosh); sugC (O50454) - Trehalose import ATP-binding protein SugC - Mycobacterium tuberculosis (strain CDC 1551 / Oshkosh) - 1 TMS
PMIDs: 12218036, 9634230, 19099550
Pfam: PF01547, PF00528, PF00005

3.A.1.1.32  The glucosylglycerol uptake transporter (functions in osmoprotection and also transports sucrose and trehalose (Mikkat and Hagemann, 2000) (most similar to 3.A.1.1.8).BacteriaGgtABCD of Synechocystis sp. strain PCC6803 GgtA (C) (Q55035) GgtB (R) (Q55471) GtC (M) (Q55472) GgTD (M) (Q55473)
Substrates: 1-O-(D-glucosyl)glycerol
Proteins: ggtA (Q55035) - Osmoprotective compounds uptake ATP-binding protein GgtA - Synechocystis sp. (strain ATCC 27184 / PCC 6803 / Kazusa); ggtB (Q55471) - Osmoprotective compounds-binding protein GgtB - Synechocystis sp. (strain ATCC 27184 / PCC 6803 / Kazusa); ggtC (Q55472) - Osmoprotective compounds uptake permease protein GgtC - Synechocystis sp. (strain ATCC 27184 / PCC 6803 / Kazusa); ggtD (Q55473) - Osmoprotective compounds uptake permease protein GgtD - Synechocystis sp. (strain ATCC 27184 / PCC 6803 / Kazusa)
PMIDs: 8772170, 8905231
Pfam: PF00005, PF08402, PF01547, PF00528

3.A.1.1.33  The N,N'-diacetylchitobiose uptake transporter, DasABC/MsiK (MsiK energizes several ABC transporters (see 3.A.1.1.23)) (Saito et al., 2008)
Example: DasABC MsiK of Streptomyces coelicolor DasA (R) (Q8KN19) DasB (M) (Q8KN18) DasC (M) (Q8KN17) MsiK (C) (Q9L0Q1) [Bacteria]
Substrates: N-acetyl-beta-D-glucosaminyl-(1->4)-N-acetyl-aldehydo-D-glucosamine
Proteins: Q8KN17 - Putative sugar transporter integral membrane protein - Streptomyces sp. 139 - 6 TMS - Membrane / Multi-pass membrane protein; Q8KN18 - Putative sugar transporter integral membrane protein - Streptomyces sp. 139 - 6 TMS - Membrane / Multi-pass membrane protein; Q8KN19 - Putative sugar transporter sugar-binding protein - Streptomyces sp. 139 - 1 TMS - Membrane / Multi-pass membrane protein; msiK (Q9L0Q1) - Diacetylchitobiose uptake system ATP-binding protein MsiK - Streptomyces coelicolor (strain ATCC BAA-471 / A3(2) / M145) - Membrane / Multi-pass membrane protein
PMIDs: 12644223, 12825356, 12000953
Pfam: PF01547, PF00528, PF00005, PF03459

3.A.1.1.34  The arabinosaccharide transporter AraNPQMsmX. Transports α-1,5-arabinooligosaccharides, at least up to four L-arabinosyl units; the key transporter for α-1,5-arabinotriose and α-1,5-arabinotetraose, but not for α-1,5-arabinobiose which is transported by AraE. MsmX is also used by the MdxEFG-MsmX system (3.A.1.1.36) (Ferreira and Sá-Nogueira, 2010).
Example: AraNPQ-MsmX of Bacillus subtilis AraN (R) (P94528) AraP (M) (P94529) AraQ (M) (P94530) MsmX (C) (P94360) [Bacteria]
Substrates: arabinoside
Proteins: araN (P94528) - Arabinooligosaccharide-binding protein - Bacillus subtilis (strain 168) - 2 TMS - Cell membrane / Lipid-anchor; araP (P94529) - Arabinooligosaccharides transport system permease protein AraP - Bacillus subtilis (strain 168) - 6 TMS - Cell membrane / Multi-pass membrane protein; araQ (P94530) - Arabinooligosaccharides transport system permease protein AraQ - Bacillus subtilis (strain 168) - 6 TMS - Cell membrane / Multi-pass membrane protein; msmX (P94360) - Oligosaccharides import ATP-binding protein MsmX - Bacillus subtilis (strain 168) - Cell membrane / Peripheral membrane protein; yurJ (O32151) - Uncharacterized ABC transporter ATP-binding protein YurJ - Bacillus subtilis (strain 168)
PMIDs: 8969509, 9384377, 16707683, 9084180, 8969504, 19383706, 10417639
Pfam: PF00005, PF03459, PF01547, PF00528

3.A.1.1.35  Glycerol uptake porter, GlpSTPQV (Ding et al., 2012).
Example: GlpSTPQV of Rhizobium leguminosarum GlpS (C) (G3LHY8) GlpT (C) (G3LHY9) GlpP (M) (G3LHZ0) GlpQ (M) (G3LHZ1) GlpV (R) (G3LHZ3) [α-proteobacteria]
Substrates: glycerol
Proteins: G3LHY8 - GlpS - Rhizobium leguminosarum bv. viciae; G3LHY9 - GlpT - Rhizobium leguminosarum bv. viciae; G3LHZ0 - GlpP - Rhizobium leguminosarum bv. viciae - 6 TMS - Membrane / Multi-pass membrane protein; G3LHZ1 - GlpQ - Rhizobium leguminosarum bv. viciae - 6 TMS - Membrane / Multi-pass membrane protein; G3LHZ3 - GlpV - Rhizobium leguminosarum bv. viciae
Pfam: PF00005, PF08402, PF00528

3.A.1.1.36  Putative transport system
Example: Q93J94 (R) Q93J93 (M) Q93J92 (M) Q9L0Q1 (C?) [Actinobacteria]
Proteins: Q93J94 - Putative extracellular solute-binding protein - Streptomyces coelicolor (strain ATCC BAA-471 / A3(2) / M145) - 1 TMS; Q93J93 - Putative integral membrane binding-protein-dependent transport protein - Streptomyces coelicolor (strain ATCC BAA-471 / A3(2) / M145) - 6 TMS; Q93J92 - Putative integral membrane binding-protein-dependent transport protein - Streptomyces coelicolor (strain ATCC BAA-471 / A3(2) / M145) - 6 TMS; msiK (Q9L0Q1) - Diacetylchitobiose uptake system ATP-binding protein MsiK - Streptomyces coelicolor (strain ATCC BAA-471 / A3(2) / M145) - Membrane / Multi-pass membrane protein
PMIDs: 12000953
Pfam: PF00005, PF03459

3.A.1.1.37  Predicted arabinoside porter. Regulated by arabinose-responsive regulator AraR (Rodionova et al. 2012).
Example: AraEFG of Thermotoga maritima AraE (R) (TM0277) - AraF (M) (TM0278) Q9WYB4 AraG (M) (TM0279) Q9WYB5 [Thermotogae]
Substrates: arabinoside
Protein: Q9WYB4 - ABC-type transporter, integral membrane subunit - Thermotoga maritima (strain ATCC 43589 / MSB8 / DSM 3109 / JCM 10099) - 6 TMS - Membrane / Multi-pass membrane protein

3.A.1.1.38  Inositol phosphate porter (D.A. Rodionov, personal communication). Binds inositol phosphate with low Kd and inositol with less affinity.
Example: InoEFGK of Thermotoga maritima InoE (R) TM0418 (Q9WYP9) InoF (M) TM0419 (Q9WYQ0) InoG (M) TM0420 (Q9WYQ1) InoK (C) TM0421 (Q9WYQ2) [Thermotogae]
Substrates: inositol phosphate
Proteins: Q9WYP9 - Extracellular solute-binding protein family 1 - Thermotoga maritima (strain ATCC 43589 / MSB8 / DSM 3109 / JCM 10099) - 1 TMS; Q9WYQ0 - ABC-type transporter, integral membrane subunit - Thermotoga maritima (strain ATCC 43589 / MSB8 / DSM 3109 / JCM 10099) - 6 TMS - Membrane / Multi-pass membrane protein; Q9WYQ1 - Sugar ABC transporter, permease protein - Thermotoga maritima (strain ATCC 43589 / MSB8 / DSM 3109 / JCM 10099) - 6 TMS - Membrane / Multi-pass membrane protein; Q9WYQ2 - Glycerol-3-phosphate-transporting ATPase - Thermotoga maritima (strain ATCC 43589 / MSB8 / DSM 3109 / JCM 10099)
Structures: 2YYZ

3.A.1.1.39  Alpha-1,4-digalacturonate porter (Nanavati et al., 2006). Regulated by pectin utilization regulon UxaR (Rodionova et al. 2012).
Example: AguEFG of Thermotoga maritima AguE (R) (TM0432) (Q9WYR3) AguF (M) (TM0431) (Q9WYR2) AguG (M) (TM0430) (Q9WYR1) [Thermotogae]
Substrates: alpha-D,alpha-D-digalacturonate
Protein: Q9WYR1 - ABC-type transporter, integral membrane subunit - Thermotoga maritima (strain ATCC 43589 / MSB8 / DSM 3109 / JCM 10099) - 6 TMS - Membrane / Multi-pass membrane protein

3.A.1.1.40  Predicted chitobiose porter. Regulated by chitobiose-responsive regulator ChiR (Kazanov et al., 2012).
Example: ChiEFG of Thermotoga maritima ChiE (R) (TM0810) (Q9WZR7) ChiF (M) (TM0811) (Q9WZR8) ChiG (C) (TM0812) (Q9WZR9) [Thermotogae]
Substrates: N,N'-diacetylchitobiose
Protein: Q9WZR7 - Extracellular solute-binding protein family 1 - Thermotoga maritima (strain ATCC 43589 / MSB8 / DSM 3109 / JCM 10099) - 1 TMS

3.A.1.1.41  Trehalose porter. Also binds sucrose (Boucher and Noll, 2011). Induced by glucose and trehalose. Directly regulated by trehalose-responsive regulator TreR (Kazanov et al., 2012).
Example: TreG (M) (ThemaDRAFT_1378) G4FGN6 TreF (M) (ThemaDRAFT_1379) G4FGN7 TreE (R) (ThemaDRAFT_1380) G4FGN8 3.A.1.2: The Carbohydrate Uptake Transporter-2 (CUT2) Family [Thermotogae]
Substrates: alpha,alpha-trehalose
Proteins: G4FGN6 - ABC-type transporter, integral membrane subunit - Thermotoga maritima (strain ATCC 43589 / MSB8 / DSM 3109 / JCM 10099) - 6 TMS - Membrane / Multi-pass membrane protein; G4FGN7 - ABC-type transporter, integral membrane subunit - Thermotoga maritima (strain ATCC 43589 / MSB8 / DSM 3109 / JCM 10099) - 6 TMS; G4FGN8 - Extracellular solute-binding protein family 1 - Thermotoga maritima (strain ATCC 43589 / MSB8 / DSM 3109 / JCM 10099) - 1 TMS

3.A.1.1.42  α-glucoside uptake permease, Agl3E/Agl3F/Agl3G. Plays a role in normal morphogenesis and antibiotic production. Strongly induced by trehalose and melibiose, and weakly induced by lactose and glycerol but not glucose (Hillerich and Westpheling 2006).The operon is controlled by a GntR homologue, Agl3R, and downstream of the gntR gene is a gene encoding an extracellular carbohydrase.
Example: Agl2E/3F/3G of Streptomyces coelicolor Agl3E (R); 425aas (Q9FBS5) Agl3F (M) 6TMSs; 310aas (Q9FBS6) Agl3G (M) 7TMSs; 303aas (Q9FBS7) (ABC protein (C) not identified) [Bacteria, Actinobacteria]
Substrates: alpha-glucoside
Proteins: Q9FBS5 - Putative secreted sugar-binding protein - Streptomyces coelicolor (strain ATCC BAA-471 / A3(2) / M145) - 1 TMS; Q9FBS6 - Putative sugar-transporter integral membrane protein - Streptomyces coelicolor (strain ATCC BAA-471 / A3(2) / M145) - 6 TMS; Q9FBS7 - Putative sugar-binding integral membrane transport protein - Streptomyces coelicolor (strain ATCC BAA-471 / A3(2) / M145) - 7 TMS

3.A.1.1.43  Agl3E, Agl3F and Agl3G ABC porter. Induced by trehalose and melibiose using a GntR-like transcription factor (Hillerich and Westpheling 2006). The ATPase subunit, Agl3K, may be the MsiK (Sco4240; see 3.A.1.1.33) protein (Saito et al. 2008).
Example: Agl3EFG (Sco7167-5) of Streptomyces coelicolor. Agl3E (R) Agl3F (M) Agl3G (M) Agl3K (unknown) [Bacteria, Actinobacteria]
Substrates: alpha,alpha-trehalose, melibiose
Proteins: Q9FBS7 - Putative sugar-binding integral membrane transport protein - Streptomyces coelicolor (strain ATCC BAA-471 / A3(2) / M145) - 7 TMS; Q9FBS6 - Putative sugar-transporter integral membrane protein - Streptomyces coelicolor (strain ATCC BAA-471 / A3(2) / M145) - 6 TMS; Q9FBS5 - Putative secreted sugar-binding protein - Streptomyces coelicolor (strain ATCC BAA-471 / A3(2) / M145) - 1 TMS

3.A.1.1.44  MalEFG (K unknown), involved in maltose and maltodextrin uptake (van Wezel et al. 1997). The MalK protein may be the MsiK (Sco4240; Q9L0Q1; see 3.A.1.1.33) protein.
Example: MalEFG (Sco2231-29) of Streptomyces coelicolor. MalE (R) MalF (M) MalG (M) [Bacteria, Actinobacteria]
Substrates: linear maltodextrin, maltose
Proteins: Q7AKP1 - Putative maltose-binding protein - Streptomyces coelicolor (strain ATCC BAA-471 / A3(2) / M145); Q9KZ07 - Putative maltose permease - Streptomyces coelicolor (strain ATCC BAA-471 / A3(2) / M145) - 6 TMS - Membrane / Multi-pass membrane protein; Q9KZ08 - Putative maltose permease - Streptomyces coelicolor (strain ATCC BAA-471 / A3(2) / M145) - 6 TMS - Membrane / Multi-pass membrane protein